Nutrient-secretion coupling in D-cells
δ-Cells: The Neighborhood Watch in the Islet Community. Rui Gao, et al. Biology (Basel). 2021 Feb;10(2):74. PMC7909827, F2

Nutrient-secretion coupling in δ-cells. (A) Glucose stimulates δ-cell somatostatin secretion via both membrane potential-dependent (“Vm-dependent”) and -independent pathways (“Vm-independent”). Vm-dependent pathway: Glucose metabolism increases cytoplasmic ATP/ADP ratio and consequently closes KATP channels. The subsequent membrane depolarization leads to opening of voltage-gated Ca2+ channels (VGCC) and influx of [Ca2+]I to trigger exocytosis. Vm-independent pathway: ATP production stimulated by glucose metabolism restores luminal ER calcium levels through SERCA pump and elevates intracellular cAMP via adenylyl cyclase (AC). Whereas cAMP as a second messenger of PKA directly potentiates δ-cell exocytosis, its effect on activation of ryanodine receptor 3 (RyR3) and sensitization of calcium-induced calcium release (CICR) in sER is mediated by Epac2. Glucose also promotes somatostatin secretion by increasing [Na+]i via sodium-dependent glucose cotransporter 2 (SGLT2) and thereby increases [Ca2+]i through stimulation of intracellular Na+-Ca2+exchange (NCLX). The resultant elevation in [Ca2+]i triggers somatostatin secretion. (B) Free fatty acids inhibit somatostatin release by binding to non-esterified fatty acids (NEFA)-responsive G-protein coupled receptor 120 (GPR120) on δ-cells. Its downstream Gαi inhibits AC activity and decreases cAMP production, which in turn results in reduced activity of PKA. (C) The regulatory role of amino acids in δ-cells might resemble their actions in β-cells. We postulate that arginine could stimulate somatostatin secretion via electrogenic transport, thereby increasing membrane depolarization and [Ca2+]i through opening of voltage-gated Ca2+ channels, while leucine-induced somatostatin secretion might involve transamination of leucine to α-ketoisocaproate, entry into tricarboxylic acid cycle (TCA) via acetyl-CoA, ATP generation and closure of KATP channels. GLUT, glucose transporter; sER, smooth endoplasmic reticulum; SERCA, sarco/endoplasmic reticulum Ca2+-ATPase; cAMP, cyclic AMP; PKA, protein Kinase A; VGCC, voltage-gated Ca2+ channel; GDH, glutamate dehydrogenase; SST, somatostatin. Created by BioRender.com.

Text mining of the figure suggests these Homo sapiens genes: SST, GAL, CAT, RYR3
Text mining of the figure suggests these Mus musculus genes: ac, Sst, Gal, Cat, Ryr3, st
